glycine biosynthesis III

Organism: Arabidopsis thaliana
Source: AraCyc PMN 17

Steps:
1. glyoxylate + L-alanine <=> glycine + pyruvate (EC 2.6.1.44; ALANINE--GLYOXYLATE-AMINOTRANSFERASE-RXN)
   enzyme: Gamma-aminobutyrate transaminase POP2, mitochondrial, encoded by POP2 (AT3G22200.2)
   enzyme: alanine:glyoxylate aminotransferase, encoded by AOAT1 (AT1G23310); located in peroxisome; evidence: PMID 12631323, 12529529. Note: AOAT1 (GGAT1) is peroxisomal located. Knock-out plants have reduced activity of AOAT, GPAT (glutamate:pyruvate aminotransferase), AGAT (alanine:glyoxylate aminotransferase) and GGAT (glutamate:glyoxylate aminotransferase). The GGAT and AGAT activities were reduced most drastically. These indicate AOAT1 is primarily involved in photorespiration[PMID 12631323]. Similary, AOAT2 (GGAT2), which is predicted to be located in the peroxisome, is likely involved in photorespiration. In vitro assay of the recombinant proteins indicated that GGAT1 and GGAT2 have four aminotransferase activities, namely GGAT, AGAT, GPAT and AOAT. The two recombinant proteins exhibited very similar Km values towards amino acid substrates glutamate and alanine, as well as the oxoacid substrates glyoxylate, pyruvate and 2-oxoglutarate[PMID 12529529].
   enzyme: alanine-glyoxylate transaminase, encoded by AOAT1 (AT1G23310); located in peroxisome; evidence: PMID 12631323, 12529529. Note: AOAT1 (GGAT1) is peroxisomal located. Knock-out plants have reduced activity of AOAT, GPAT (glutamate:pyruvate aminotransferase), AGAT (alanine:glyoxylate aminotransferase) and GGAT (glutamate:glyoxylate aminotransferase). The GGAT and AGAT activities were reduced most drastically. These indicate AOAT1 is primarily involved in photorespiration[PMID 12631323]. Similary, AOAT2 (GGAT2), which is predicted to be located in the peroxisome, is likely involved in photorespiration. In vitro assay of the recombinant proteins indicated that GGAT1 and GGAT2 have four aminotransferase activities, namely GGAT, AGAT, GPAT and AOAT. The two recombinant proteins exhibited very similar Km values towards amino acid substrates glutamate and alanine, as well as the oxoacid substrates glyoxylate, pyruvate and 2-oxoglutarate[PMID 12529529].
   enzyme: Serine--glyoxylate aminotransferase, encoded by AGT1 (AT2G13360.1). Note: In Arabidopsis, the donor for aminotransfer can either be a serine or a glutamate [PMID 11154287]. Serine:glyoxylate aminotransferase encoded by AGT1 is a homodimer. The purified recombinant protein has the highest activity with the serine:glyoxylate transamination. It also catalyzed alanine:glyoxylate transamination and serine:pyruvate transamination with much lower specific activity.
   enzyme: alanine:glyoxylate aminotransferase, encoded by AOAT2 (AT1G70580); located in peroxisome; evidence: PMID 12529529. Note: In vitro assay of the recombinant proteins indicated that GGAT1 and GGAT2 have four aminotransferase activities, namely GGAT, AGAT, GPAT and AOAT. The two recombinant proteins exhibited very similar Km values towards amino acid substrates glutamate and alanine, as well as the oxoacid substrates glyoxylate, pyruvate and 2-oxoglutarate[PMID 12529529]. AOAT2 (GGAT2), which is predicted to be located in the peroxisome, is likely involved in photorespiration.
   enzyme: alanine-glyoxylate transaminase, encoded by AOAT2 (AT1G70580); located in peroxisome; evidence: PMID 12529529. Note: In vitro assay of the recombinant proteins indicated that GGAT1 and GGAT2 have four aminotransferase activities, namely GGAT, AGAT, GPAT and AOAT. The two recombinant proteins exhibited very similar Km values towards amino acid substrates glutamate and alanine, as well as the oxoacid substrates glyoxylate, pyruvate and 2-oxoglutarate[PMID 12529529]. AOAT2 (GGAT2), which is predicted to be located in the peroxisome, is likely involved in photorespiration.
   enzyme: β-alanine aminotransferase, encoded by AT3G08860; evidence: PMID 19413687. Note: The activity of this enzyme has not been demonstrated in vivo or in vitro but based on the protein sequence and the co-expression of transcripts of AT3G08860 with transcripts for other genes encoding other enzymes known to be involved in uracil degradation I (reductive), this protein is hypothesized to act as a β-alanine aminotransferase [PMID 19413687].
   enzyme: alanine--glyoxylate transaminase, encoded by AT2G38400, AT4G39660
   enzyme: alanine transaminase, encoded by AOAT4 (AT1G17290); located in cytosol; evidence: PMID 17319845. Note: Expression of AlaAT1 and AlaAT2 (AOAT4 and AOAT3, respectively) are induced under hypoxic conditions, oxygen stress. Comparison of the AlaAT1 knock-out mutants with wild type plants for alanine concentration changes over hypoxic stress and the subsequent recovery indicated that AlaAT1 is primarily involved in alanine breakdown during recovery from low oxygen stress. Alanine biosynthesis under hypoxia does not require AlaAT1 activity.

Genes (8): POP2, GGT1, AGT, AOAT2, PYD4, AGT3, AGT2, AlaAT1

Identifier: GLYSYN-ALA-PWY
Pathway class: Glycine Biosynthesis
Linked pathways: glyoxylate -> glyoxylate cycle
References: PMID 9398220, 14745783

Summary:
Supporting evidence for this pathway in Arabidopsis thaliana col: This pathway is on the list of Accept-If-Predicted Pathways (AIPP) generated for the COMET project, which includes pathways that are present widely throughout the plant kingdom. The AIPP list contains pathways that are automatically accepted if they are predicted for any plant species database. However, AIPP pathways are not automatically imported into databases if they are not predicted by the Pathologic program. Summary from MetaCyc: General Background The proteinogenic amino acid glycine can biosynthesized via several different pathways. The main pathway in most organisms is the production of glycine from L-serine via EC 2.1.2.1. Eukaryotic organisms have both a cytosolic enzyme (SHMT2) and a mitochondrial enzyme (SHMT1) (see glycine biosynthesis I). The two isoforms were reported to work in opposite directions depending on the culture conditions [PMID 9398220]. A less well described glycine production pathway is acheived by the operation of the glycine cleavage complex in reverse (see glycine biosynthesis II). In a third pathway glycine is formed from glyoxylate, a product of the glyoxylate cycle, by the enzyme EC 2.6.1.44 (see glycine biosynthesis III). And finally, glycine can also be formed from L-threonine by the action of EC 4.1.2.48 (see glycine biosynthesis IV). About This Pathway In this pathway glycine is formed from glyoxylate by EC 2.6.1.44. In the yeast Saccharomyces cerevisiae this is one of three different enzymes used for glycine synthesis. The enzyme is active in yeast only during growth on non-fermentable carbon sources and enables the organism to grow on ethanol as sole carbon source, by alleviating the need for glycolytic intermediates as the precursors for glycine [PMID 14745783]. The pathway was also shown to operates in the marine bacterium Candidatus Pelagibacter ubique, arguably the most abundant bacterium on earth. Glycolate is commonly formed by phytoplankton as a result of photorespiration. Glycolate is oxidized to glyoxylate by glycolate oxidase. When glycine is avaliable, glyoxylate is converted to malate and directed to the TCA cycle. However, when glycine levels are low, glyoxylate is converted to glycine via EC 2.6.1.44 [PMID 18337719, 23096402]. Genes encoding EC 2.6.1.44 are widely distributed and have been documented in archaea, bacteria and eukaryota.
